4,5-Dihydroxypyrene (cpd19516) in ModelSEED biochemistry

formula C16H10O2, charge 0, mass 234.0; SMILES Oc1c(O)c2cccc3ccc4cccc1c4c32; InChIKey UKDSXSFLFJKPSJ-UHFFFAOYSA-N

KEGG C18250

Formed in:
- NAD + cis-4,5-Dihydroxy-4,5-dihydropyrene => NADH + H+ + 4,5-Dihydroxypyrene (rxn16024, EC 1.3.1.29)
- NADH + H+ + Pyrene-4,5-dione <=> NAD + 4,5-Dihydroxypyrene (rxn16081, EC 1.6.5.-)
Consumed in:
- O2 + 4,5-Dihydroxypyrene => 2 H+ + Phenanthrene-4,5-dicarboxylate (rxn16025, EC 1.13.11.-)
- 4,5-Dihydroxypyrene => 2 H+ + Pyrene-4,5-dione (rxn16101)